Regulon: YybR/YdeP regulon
Species: Bacillus subtilis subsp. subtilis str. 168
Database: RegPrecise 3
Biological process: Multidrug resistance
Regulator family: HxlR
Regulator locus tag: BSU40540, BSU05290
Regulog: YybR/YdeP - Bacillales
Regulator type: Transcription factor
Regulation mode: activator
Size: 5 genes in 5 operons
Method: comparative genomics reconstruction; positions are relative to the first gene's start codon

Regulated operons:
- ydeP. Site: TAGTATCAAAAAGTATACTA at -35 (score 6.2). Genes: ydeP (BSU05290): Transcriptional regulator, HxlR family.
- yybR. Site: TAGTATCAAAAAAGGTACTA at -34 (score 6). Genes: yybR (BSU40540): Transcriptional regulator, HxlR family.
- ydeQ. Site: TAGTATACTTTTTGATACTA at -95 (score 6.2). Genes: ydeQ (BSU05300): Putative NAD(P)H oxidoreductase.
- ppaC. Site: TAGTACCTTTTTTGATACTA at -190 (score 6). Genes: ppaC (BSU40550): Manganese-dependent inorganic pyrophosphatase (EC 3.6.1.1).
- yfkO. Site: TGGTATCAAAATTGATACTA at -103 (score 6). Genes: yfkO (BSU07830): Oxygen-insensitive NAD(P)H nitroreductase (EC 1.-.-.-) / Dihydropteridine reductase (EC 1.5.1.34).
